Organism: Ignicoccus hospitalis (strain KIN4/I / DSM 18386 / JCM 14125)

Sub-pathway: L-tryptophan from chorismate
Step 2 of 5: Anthranilate phosphoribosyltransferase, gene trpD (Igni_1442), UniProt A8ACG6, EC 2.4.2.18
  N-(5-phospho-beta-D-ribosyl)anthranilate + diphosphate = 5-phospho-alpha-D-ribose 1-diphosphate + anthranilate [RHEA:11768]
  Cofactors: Mg(2+)
  Function: Catalyzes the transfer of the phosphoribosyl group of 5-phosphorylribose-1-pyrophosphate (PRPP) to anthranilate to yield N-(5'-phosphoribosyl)-anthranilate (PRA).
  Evidence for the pathway: by sequence model

Pathway: L-tryptophan biosynthesis (amino-acid biosynthesis) in Ignicoccus hospitalis (strain KIN4/I / DSM 18386 / JCM 14125).
